Glyoxylate and dicarboxylate metabolism

ModelSEED model template for core metabolism, version 6. Each reaction is followed by the functional roles that bring it into a model.

2 H2O + O2 => 2 H2O2 (rxn00006; conditional)
  requires: Catalase (EC 1.11.1.6) OR Catalase KatE-intracellular protease (EC 1.11.1.6) OR Catalase KatE (EC 1.11.1.6) OR Catalase-peroxidase KatG (EC 1.11.1.21)
NAD + L-Malate <=> NADH + Oxaloacetate + H+ (rxn00248; conditional)
  requires: Malate dehydrogenase (EC 1.1.1.37), chloroplast precursor OR Malate dehydrogenase (EC 1.1.1.37), mitochondrial precursor OR Putative malate dehydrogenase (EC 1.1.1.37), similar to archaeal MJ1425 OR Malate dehydrogenase (EC 1.1.1.37)
H2O + Acetyl-CoA + Oxaloacetate => CoA + H+ + Citrate (rxn00256; conditional)
  requires: Citrate synthase, mitochondrial precursor (EC 2.3.3.1) OR Citrate synthase (si) (EC 2.3.3.1)
2 Acetyl-CoA => CoA + Acetoacetyl-CoA (rxn00178; conditional)
  requires: 3-ketoacyl-CoA thiolase [isoleucine degradation] (EC 2.3.1.16) OR 3-ketoacyl-CoA thiolase (EC 2.3.1.16) OR Acetyl-CoA acetyltransferase (EC 2.3.1.9) OR thiolase family protein OR Acetyl-CoA acetyltransferase OR putative thiolase OR putative acyltransferase OR possible acetyl-CoA acetyltransferase OR Probable acetyl-CoA acetyltransferase FadA5 (EC 2.3.1.9) OR 3-ketoacyl-CoA thiolase
H2O + Acetyl-CoA + Glyoxalate => CoA + H+ + L-Malate (rxn00330; conditional)
  requires: Malate synthase (EC 2.3.3.9) OR Malate synthase G (EC 2.3.3.9)
NADPH + Glyoxalate + H+ => NADP + Glycolate (rxn00324; conditional)
  requires: Hydroxypyruvate reductase (EC 1.1.1.81) OR Glyoxylate reductase (EC 1.1.1.79) OR glyoxylate reductase (NADP+) (EC 1.1.1.79)
Isocitrate => Succinate + Glyoxalate (rxn00336; conditional)
  requires: Isocitrate lyase (EC 4.1.3.1) OR Isocitrate lyase (EC 4.1.3.1), group III, Mycobacterial type ICL2
NADH + Glyoxalate + H+ => NAD + Glycolate (rxn00512; conditional)
  requires: Glyoxylate/hydroxypyruvate reductase A (EC 1.1.1.79) (EC 1.1.1.81) OR Glyoxylate reductase (EC 1.1.1.26)
NAD + Formate => NADH + CO2 (rxn00371; conditional)
  requires: Putative formate dehydrogenase oxidoreductase protein AND Formate dehydrogenase N gamma subunit (EC 1.2.1.2) AND Formate dehydrogenase related protein AND Formate dehydrogenase chain D (EC 1.2.1.2) AND Formate dehydrogenase O beta subunit (EC 1.2.1.2) AND Formate dehydrogenase O alpha subunit (EC 1.2.1.2) AND Anaerobic dehydrogenases, typically selenocysteine-containing AND Formate dehydrogenase N alpha subunit (EC 1.2.1.2) AND NAD-dependent formate dehydrogenase (EC 1.2.1.2) AND NAD-dependent formate dehydrogenase beta subunit AND Formate dehydrogenase N beta subunit (EC 1.2.1.2) AND Formate dehydrogenase O gamma subunit (EC 1.2.1.2) AND NAD-dependent formate dehydrogenase delta subunit AND NAD-dependent formate dehydrogenase alpha subunit AND NAD-dependent formate dehydrogenase gamma subunit
Succinyl-CoA => L-methylmalonyl-CoA (rxn00602; conditional)
  requires: Methylmalonyl-CoA mutase (EC 5.4.99.2) AND Methylmalonyl-CoA mutase small subunit, MutA (EC 5.4.99.2) AND Methylmalonyl-CoA mutase large subunit, MutB (EC 5.4.99.2)
Citrate <=> H2O + cis-Aconitate (rxn00974; conditional)
  requires: Aconitate hydratase 2 (EC 4.2.1.3) OR Aconitate hydratase large subunit (EC 4.2.1.3) OR Aconitate hydratase small subunit (EC 4.2.1.3) OR Aconitate hydratase (EC 4.2.1.3) OR Aconitase family protein YbhJ
Isocitrate <=> H2O + cis-Aconitate (rxn01388; conditional)
  requires: Aconitate hydratase 2 (EC 4.2.1.3) OR Aconitate hydratase (EC 4.2.1.3) OR (Aconitate hydratase large subunit (EC 4.2.1.3) AND Aconitate hydratase small subunit (EC 4.2.1.3)) OR Aconitase family protein YbhJ
L-methylmalonyl-CoA <=> D-methylmalonyl-CoA (rxn01996; conditional)
  requires: Methylmalonyl-CoA epimerase (EC 5.1.99.1)
(R)-3-Hydroxybutanoyl-CoA <=> H2O + Crotonyl-CoA (rxn02168; conditional)
  requires: 3-hydroxybutyryl-CoA dehydratase (EC 4.2.1.55)